methionine methyl ester
Danio rerio, Comparative Toxicogenomics Database, MeSH C038344

Effects on cell and tissue processes:
- [Cadmium affects metabolic process] which results in decreased abundance of methionine methyl ester, in Intestines (PMID 39288879)
- [[Cadmium co-treated with [Polyvinyl Chloride results in increased abundance of Microplastics]] affects metabolic process] which results in decreased abundance of methionine methyl ester, in Intestines (PMID 39288879)
- [[Polypropylenes results in increased abundance of Microplastics] which affects metabolic process] which results in decreased abundance of methionine methyl ester, in Intestines (PMID 39288879)
